MNXR186615: reaction in the MetaNetX namespace

Reaction: nitrite + a menaquinone + H2O = nitrate + a menaquinol
Not balanced or not checked.
Compounds:
- nitrite (MNXM107; chebi:16301), NO2, charge -1, SMILES O=N[O-]
- a menaquinone (MNXM732747; metacycM:Menaquinones), C16H15O2*, charge 0, SMILES [*]C/C(C)=C/CC1=C(C)C(=O)C2=CC=CC=C2C1=O
- H2O (WATER; mnx:WATER), H2O, charge 0, SMILES [H]O[H]
- nitrate (MNXM732398; chebi:17632), NO3, charge -1, SMILES O=[N+]([O-])[O-]
- a menaquinol (MNXM736185; metacycM:Menaquinols), C16H17O2*, charge 0, SMILES [*]C/C(C)=C/CC1=C(C)C(O)=C2C=CC=CC2=C1O

The same reaction in each source database:
- ModelSEED rxn45975: H+ + Nitrate + Menaquinols = H2O + Nitrite + Menaquinones
